Curated chemical-gene interactions, Comparative Toxicogenomics Database (part 2 of 5)
Organism: Homo sapiens

- [sodium arsenite co-treated with Cadmium Chloride co-treated with chromic oxide co-treated with chromous chloride co-treated with the compound] results in decreased expression of DAB2 mRNA (PMID 12634122)
- [the compound co-treated with zinc protoporphyrin] results in increased expression of DCUN1D1 mRNA (PMID 22839698)
- [the compound co-treated with sodium arsenite] results in decreased expression of DCX protein (PMID 38072110)
- [the compound results in increased abundance of Lead] which results in increased expression of DDIT3 mRNA (PMID 39547369)
- [sodium arsenite co-treated with the compound] results in increased expression of DHTKD1 protein (PMID 38072110)
- [the compound co-treated with zinc protoporphyrin] results in decreased expression of DHX29 mRNA (PMID 22839698)
- Hemin inhibits the reaction [[the compound results in increased abundance of Lead] which results in decreased expression of DLG1 protein] (PMID 36096218)
- [the compound results in increased abundance of Lead] which results in decreased expression of DLG1 protein (PMID 36096218)
- [sodium arsenite co-treated with the compound] results in increased expression of DNAJA1 protein (PMID 38072110)
- [sodium arsenite co-treated with the compound] results in increased expression of DNAJB1 protein (PMID 38072110)
- [sodium arsenite co-treated with the compound] results in decreased expression of DSTN protein (PMID 38072110)
- [sodium arsenite co-treated with the compound] results in decreased expression of DVL protein (PMID 38072110)
- 4-((3-bromophenyl)amino)-6,7-dimethoxyquinazoline inhibits the reaction [the compound results in increased phosphorylation of EGFR protein] (PMID 19133285)
- EGFR mutant form inhibits the reaction [the compound results in increased activity of PRKCA protein] (PMID 19133285)
- EGFR mutant form inhibits the reaction [the compound results in increased phosphorylation of SRC protein] (PMID 19133285)
- RTKI cpd inhibits the reaction [the compound results in increased phosphorylation of EGFR protein] (PMID 19133285)
- [sodium arsenite co-treated with the compound] results in decreased expression of EIF2A protein (PMID 38072110)
- [the compound co-treated with zinc protoporphyrin] results in increased expression of EML4 mRNA (PMID 22839698)
- [sodium arsenite co-treated with Cadmium Chloride co-treated with chromic oxide co-treated with chromous chloride co-treated with the compound] results in decreased expression of EPB41L3 mRNA (PMID 12634122)
- [sodium arsenite co-treated with Cadmium Chloride co-treated with chromic oxide co-treated with chromous chloride co-treated with the compound] results in decreased expression of EPHA5 mRNA (PMID 12634122)
- [sodium arsenite co-treated with Cadmium Chloride co-treated with chromic oxide co-treated with chromous chloride co-treated with the compound] results in decreased expression of ERBB3 mRNA (PMID 12634122)
- [sodium arsenite co-treated with Cadmium Chloride co-treated with chromic oxide co-treated with chromous chloride co-treated with the compound] results in decreased expression of ERCC2 mRNA (PMID 12634122)
- [sodium arsenite co-treated with Cadmium Chloride co-treated with chromic oxide co-treated with chromous chloride co-treated with the compound] results in decreased expression of ERCC5 mRNA (PMID 12634122)
- [sodium arsenite co-treated with the compound] results in increased expression of ETFA protein (PMID 38072110)
- F2RL2 protein inhibits the reaction [the compound results in increased expression of GFAP mRNA] (PMID 37939567)
- F2RL2 protein inhibits the reaction [the compound results in increased expression of NES mRNA] (PMID 37939567)
- F2RL2 protein promotes the reaction [the compound results in increased expression of OLIG2 mRNA] (PMID 37939567)
- [sodium arsenite co-treated with the compound] results in decreased expression of FADS1 protein (PMID 38072110)
- [the compound co-treated with zinc protoporphyrin] results in increased expression of FAM106A mRNA (PMID 22839698)
- SRT1720 inhibits the reaction [the compound results in increased expression of FASN protein] (PMID 34842334)
- [sodium arsenite co-treated with Cadmium Chloride co-treated with chromic oxide co-treated with chromous chloride co-treated with the compound] results in decreased expression of FAT1 mRNA (PMID 12634122)
- [the compound co-treated with zinc protoporphyrin] results in increased expression of FBXW12 mRNA (PMID 22839698)
- [the compound co-treated with zinc protoporphyrin] results in increased expression of FGFR1 mRNA (PMID 22839698)
- [sodium arsenite co-treated with Cadmium Chloride co-treated with chromic oxide co-treated with chromous chloride co-treated with the compound] results in increased expression of FOSL1 mRNA (PMID 12634122)
- [the compound co-treated with zinc protoporphyrin] results in decreased expression of FUT4 mRNA (PMID 22839698)
- [sodium arsenite co-treated with the compound] results in increased expression of GABARAPL2 mRNA (PMID 38072110)
- [sodium arsenite co-treated with the compound] results in increased expression of GABARAPL2 protein (PMID 38072110)
- [the compound results in increased abundance of Lead] which results in decreased expression of GAP43 protein (PMID 31843630)
- 2-(2-amino-3-methoxyphenyl)-4H-1-benzopyran-4-one inhibits the reaction [the compound results in increased expression of GAST mRNA] (PMID 23765435)
- 4-((3-bromophenyl)amino)-6,7-dimethoxyquinazoline inhibits the reaction [the compound results in increased expression of GAST mRNA] (PMID 23765435)
- RTKI cpd inhibits the reaction [the compound results in increased expression of GAST mRNA] (PMID 23765435)
- [sodium arsenite co-treated with Cadmium Chloride co-treated with chromic oxide co-treated with chromous chloride co-treated with the compound] results in decreased expression of GATA6 mRNA (PMID 12634122)
- [[the compound results in increased abundance of Lead] which co-treated with Rutin] results in increased expression of GCLC mRNA (PMID 39032614)
- NFE2L2 mutant form inhibits the reaction [the compound results in increased expression of GCLC mRNA] (PMID 26498409)
- NFE2L2 mutant form inhibits the reaction [the compound results in increased expression of GCLM mRNA] (PMID 26498409)
- [sodium arsenite co-treated with Cadmium Chloride co-treated with chromic oxide co-treated with chromous chloride co-treated with the compound] results in decreased expression of GDF15 mRNA (PMID 12634122)
- PANX2 protein inhibits the reaction [the compound results in increased expression of GFAP mRNA] (PMID 37939567)
- [sodium arsenite co-treated with Cadmium Chloride co-treated with chromic oxide co-treated with chromous chloride co-treated with the compound] results in decreased expression of GLI1 mRNA (PMID 12634122)
- [the compound co-treated with zinc protoporphyrin] results in decreased expression of GPR132 mRNA (PMID 22839698)
- Ascorbic Acid inhibits the reaction [[the compound results in increased abundance of Lead] which results in decreased expression of GPX1 mRNA] (PMID 31610155)
- [the compound results in increased abundance of Lead] which results in decreased expression of GPX1 mRNA (PMID 31610155)
- Rosmarinic Acid inhibits the reaction [[the compound results in increased abundance of Lead] which results in decreased expression of GPX1 mRNA] (PMID 31610155)
- [sodium arsenite co-treated with the compound] results in decreased expression of GRB10 protein (PMID 38072110)
- NFE2L2 mutant form inhibits the reaction [the compound results in increased expression of GSTA1 mRNA] (PMID 26498409)
- Ascorbic Acid inhibits the reaction [[the compound results in increased abundance of Lead] which results in decreased expression of GSTO1 mRNA] (PMID 31610155)
- [the compound results in increased abundance of Lead] which results in decreased expression of GSTO1 mRNA (PMID 31610155)
- Rosmarinic Acid inhibits the reaction [[the compound results in increased abundance of Lead] which results in decreased expression of GSTO1 mRNA] (PMID 31610155)
- [sodium arsenite co-treated with the compound] results in decreased expression of GTF3C5 protein (PMID 38072110)
- [sodium arsenite co-treated with Cadmium Chloride co-treated with chromic oxide co-treated with chromous chloride co-treated with the compound] results in increased expression of H2AC6 mRNA (PMID 12634122)
- [the compound results in increased abundance of Lead] which results in increased phosphorylation of H2AX protein (PMID 31874198)
- PPIF protein affects the reaction [[the compound results in increased abundance of Lead] which results in increased phosphorylation of H2AX protein] (PMID 31874198)
- [the compound co-treated with zinc protoporphyrin] results in increased expression of HAUS2 mRNA (PMID 22839698)
- [sodium arsenite co-treated with Cadmium Chloride co-treated with chromic oxide co-treated with chromous chloride co-treated with the compound] results in decreased expression of HCK mRNA (PMID 12634122)
- SRT1720 inhibits the reaction [the compound results in increased expression of HMGCR protein] (PMID 34842334)
- 2-(4-morpholinyl)-8-phenyl-4H-1-benzopyran-4-one inhibits the reaction [the compound results in increased expression of HMOX1 protein] (PMID 26542248)
- Acetylcysteine inhibits the reaction [the compound results in increased expression of HMOX1 protein] (PMID 26542248)
- Ascorbic Acid promotes the reaction [[the compound results in increased abundance of Lead] which results in increased expression of HMOX1 mRNA] (PMID 31610155)
- HMOX1 protein results in decreased susceptibility to the compound (PMID 26542248)
- [[the compound results in increased abundance of Lead] which co-treated with Rutin] results in increased expression of HMOX1 protein (PMID 39032614)
- [the compound results in increased abundance of Lead] which results in increased expression of HMOX1 mRNA (PMID 31610155, 39032614)
- [the compound results in increased abundance of Lead] which results in increased expression of HMOX1 protein (PMID 39032614)
- NFE2L2 mutant form inhibits the reaction [the compound results in increased expression of HMOX1 mRNA] (PMID 26498409)
- NFE2L2 mutant form inhibits the reaction [the compound results in increased expression of HMOX1 protein] (PMID 26498409)
- pyrazolanthrone inhibits the reaction [the compound results in increased expression of HMOX1 protein] (PMID 26542248)
- Rosmarinic Acid inhibits the reaction [[the compound results in increased abundance of Lead] which results in increased expression of HMOX1 mRNA] (PMID 31610155)
- Rutin promotes the reaction [[the compound results in increased abundance of Lead] which results in increased expression of HMOX1 mRNA] (PMID 39032614)
- SB 203580 inhibits the reaction [the compound results in increased expression of HMOX1 protein] (PMID 26542248)
- U 0126 inhibits the reaction [the compound results in increased expression of HMOX1 protein] (PMID 26542248)
- [the compound co-treated with zinc protoporphyrin] results in decreased expression of HP1BP3 mRNA (PMID 22839698)
- 4-((3-bromophenyl)amino)-6,7-dimethoxyquinazoline inhibits the reaction [the compound results in increased activity of HRAS protein] (PMID 19133285)
- Go 6976 inhibits the reaction [the compound results in increased activity of HRAS protein] (PMID 19133285)
- HRAS mutant form inhibits the reaction [the compound results in increased phosphorylation of MAPK1 protein] (PMID 19133285)
- HRAS mutant form inhibits the reaction [the compound results in increased phosphorylation of MAPK3 protein] (PMID 19133285)
- HRAS mutant form inhibits the reaction [the compound results in increased phosphorylation of RAF1 protein] (PMID 19133285)
- PRKCA mutant form inhibits the reaction [the compound results in increased activity of HRAS protein] (PMID 19133285)
- SU 6656 inhibits the reaction [the compound results in increased activity of HRAS protein] (PMID 19133285)
- [sodium arsenite co-treated with the compound] results in increased expression of HSP90AA1 protein (PMID 38072110)
- [the compound results in increased abundance of Lead] which results in increased expression of HSPA1A mRNA (PMID 39547369)
- [sodium arsenite co-treated with the compound] results in increased expression of HSPA1A protein (PMID 38072110)
- [sodium arsenite co-treated with the compound] results in increased expression of HSPA2 protein (PMID 38072110)
- [sodium arsenite co-treated with the compound] results in increased expression of HSPA4L protein (PMID 38072110)
- [sodium arsenite co-treated with the compound] results in increased expression of HSPB1 protein (PMID 38072110)
- [the compound results in increased abundance of Lead] which results in increased expression of HSPD1 mRNA (PMID 39547369)
- [sodium arsenite co-treated with the compound] results in increased expression of HSPD1 protein (PMID 38072110)
- [sodium arsenite co-treated with the compound] results in increased expression of HSPH1 protein (PMID 38072110)
- [sodium arsenite co-treated with Cadmium Chloride co-treated with chromic oxide co-treated with chromous chloride co-treated with the compound] results in decreased expression of ID1 mRNA (PMID 12634122)
- [sodium arsenite co-treated with Cadmium Chloride co-treated with chromic oxide co-treated with chromous chloride co-treated with the compound] results in decreased expression of ID2 mRNA (PMID 12634122)
- [the compound co-treated with Ionomycin co-treated with Tetradecanoylphorbol Acetate] results in decreased expression of IFNG mRNA (PMID 29594315)
- [sodium arsenite co-treated with Cadmium Chloride co-treated with chromic oxide co-treated with chromous chloride co-treated with the compound] results in decreased expression of IGFBP7 mRNA (PMID 12634122)
- [[the compound results in increased abundance of Lead] which co-treated with Rutin] results in increased expression of IL10 mRNA (PMID 39032614)
- [[the compound results in increased abundance of Lead] which co-treated with Rutin] results in increased expression of IL10 protein (PMID 39032614)
- NFE2L2 protein affects the reaction [[[the compound results in increased abundance of Lead] which co-treated with Rutin] results in increased expression of IL10 mRNA] (PMID 39032614)
- NFE2L2 protein affects the reaction [[[the compound results in increased abundance of Lead] which co-treated with Rutin] results in increased expression of IL10 protein] (PMID 39032614)
- [the compound results in increased abundance of Lead] which results in increased expression of IL1B mRNA (PMID 39032614)
- [the compound results in increased abundance of Lead] which results in increased expression of IL1B protein (PMID 39032614)
- NFE2L2 protein affects the reaction [Rutin inhibits the reaction [[the compound results in increased abundance of Lead] which results in increased expression of IL1B mRNA]] (PMID 39032614)
- NFE2L2 protein affects the reaction [Rutin inhibits the reaction [[the compound results in increased abundance of Lead] which results in increased expression of IL1B protein]] (PMID 39032614)
- Rutin inhibits the reaction [[the compound results in increased abundance of Lead] which results in increased expression of IL1B mRNA] (PMID 39032614)
- Rutin inhibits the reaction [[the compound results in increased abundance of Lead] which results in increased expression of IL1B protein] (PMID 39032614)
- [the compound co-treated with Ionomycin co-treated with Tetradecanoylphorbol Acetate] results in decreased expression of IL2 mRNA (PMID 29594315)
- the compound promotes the reaction [Hemagglutinins results in increased secretion of IL6 protein] (PMID 22839698)
- [the compound results in increased abundance of Lead] which results in increased expression of IL6 mRNA (PMID 39032614)
- [sodium arsenite co-treated with the compound] results in increased expression of ITGAE protein (PMID 38072110)
- [sodium arsenite co-treated with Cadmium Chloride co-treated with chromic oxide co-treated with chromous chloride co-treated with the compound] results in increased expression of ITGB4 mRNA (PMID 12634122)
- [sodium arsenite co-treated with the compound] results in increased expression of ITM2B protein (PMID 38072110)
- [sodium arsenite co-treated with Cadmium Chloride co-treated with chromic oxide co-treated with chromous chloride co-treated with the compound] results in increased expression of JUNB mRNA (PMID 12634122)
- [the compound co-treated with zinc protoporphyrin] results in decreased expression of KCNAB1 mRNA (PMID 22839698)
- [the compound co-treated with zinc protoporphyrin] results in decreased expression of KCTD20 mRNA (PMID 22839698)
- [sodium arsenite co-treated with the compound] results in decreased expression of KDM3B protein (PMID 38072110)
- Ascorbic Acid inhibits the reaction [[the compound results in increased abundance of Lead] which results in increased expression of KEAP1 protein] (PMID 31610155)
- [the compound results in increased abundance of Lead] which results in increased expression of KEAP1 protein (PMID 31610155)
- Rosmarinic Acid inhibits the reaction [[the compound results in increased abundance of Lead] which results in increased expression of KEAP1 protein] (PMID 31610155)
- [the compound co-treated with zinc protoporphyrin] results in increased expression of KIDINS220 mRNA (PMID 22839698)
- [the compound co-treated with zinc protoporphyrin] results in decreased expression of KITLG mRNA (PMID 22839698)
- [the compound co-treated with zinc protoporphyrin] results in decreased expression of KRAS mRNA (PMID 22839698)
- (1E,4E)-1,5-bis(2-methoxyphenyl)penta-1,4-dien-3-one inhibits the reaction [the compound results in decreased expression of LAMP1 protein] (PMID 34842334)
- [the compound co-treated with zinc protoporphyrin] results in decreased expression of LARP1B mRNA (PMID 22839698)
- [the compound co-treated with zinc protoporphyrin] results in increased expression of LINC00537 mRNA (PMID 22839698)
- [the compound co-treated with zinc protoporphyrin] results in decreased expression of LNX1 mRNA (PMID 22839698)
- [the compound results in increased abundance of Lead] which results in increased expression of LONP1 mRNA (PMID 39547369)
- [the compound results in increased abundance of Lead] which results in increased expression of LONP1 protein (PMID 39547369)
- [sodium arsenite co-treated with Cadmium Chloride co-treated with chromic oxide co-treated with chromous chloride co-treated with the compound] results in increased expression of LRPAP1 mRNA (PMID 12634122)
- [the compound co-treated with zinc protoporphyrin] results in decreased expression of LYRM7 mRNA (PMID 22839698)
- [the compound co-treated with zinc protoporphyrin] results in increased expression of MACF1 mRNA (PMID 22839698)
- [sodium arsenite co-treated with the compound] results in decreased expression of MAN1B1 protein (PMID 38072110)
- PANX2 protein inhibits the reaction [the compound results in increased expression of MAP2 mRNA] (PMID 37939567)
- bisindolylmaleimide I inhibits the reaction [the compound results in increased phosphorylation of and results in increased activity of MAP2K1 protein] (PMID 11861786)
- the compound results in increased phosphorylation of and results in increased activity of MAP2K1 protein (PMID 11861786)
- Tetradecanoylphorbol Acetate inhibits the reaction [the compound results in increased phosphorylation of and results in increased activity of MAP2K1 protein] (PMID 11861786)
- bisindolylmaleimide I inhibits the reaction [the compound results in increased phosphorylation of and results in increased activity of MAP2K2 protein] (PMID 11861786)
- the compound results in increased phosphorylation of and results in increased activity of MAP2K2 protein (PMID 11861786)
- Tetradecanoylphorbol Acetate inhibits the reaction [the compound results in increased phosphorylation of and results in increased activity of MAP2K2 protein] (PMID 11861786)
- [sodium arsenite co-treated with Cadmium Chloride co-treated with chromic oxide co-treated with chromous chloride co-treated with the compound] results in decreased expression of MAP2K6 mRNA (PMID 12634122)
- 2-(2-amino-3-methoxyphenyl)-4H-1-benzopyran-4-one inhibits the reaction [the compound results in increased phosphorylation of and results in increased activity of MAPK1 protein] (PMID 11861786)
- 2-(2-amino-3-methoxyphenyl)-4H-1-benzopyran-4-one inhibits the reaction [the compound results in increased phosphorylation of MAPK1 protein] (PMID 15302094)
- 4-((3-bromophenyl)amino)-6,7-dimethoxyquinazoline inhibits the reaction [the compound results in increased phosphorylation of MAPK1 protein] (PMID 19133285, 23765435)
- bisindolylmaleimide I inhibits the reaction [the compound results in increased phosphorylation of and results in increased activity of MAPK1 protein] (PMID 11861786)
- E 3330 inhibits the reaction [the compound results in increased phosphorylation of MAPK1 protein] (PMID 23370007)
- E 3330 promotes the reaction [the compound results in increased oxidation of MAPK1 protein] (PMID 23370007)
- E 3330 promotes the reaction [the compound results in increased oxidation of MAPK1 protein modified form] (PMID 23370007)
- [E 3330 promotes the reaction [the compound results in increased oxidation of MAPK1 protein modified form]] which results in decreased phosphorylation of MAPK1 protein modified form (PMID 23370007)
- [the compound results in decreased expression of PRKCA protein] inhibits the reaction [the compound results in increased phosphorylation of and results in increased activity of MAPK1 protein] (PMID 11861786)
- the compound results in increased phosphorylation of and results in increased activity of MAPK1 protein (PMID 11861786)
- RTKI cpd inhibits the reaction [the compound results in increased phosphorylation of MAPK1 protein] (PMID 23765435)
- SU 6656 inhibits the reaction [the compound results in increased phosphorylation of MAPK1 protein] (PMID 19133285)
- Tetradecanoylphorbol Acetate inhibits the reaction [the compound results in increased phosphorylation of and results in increased activity of MAPK1 protein] (PMID 11861786)
- U 0126 inhibits the reaction [the compound results in increased phosphorylation of and results in increased activity of MAPK1 protein] (PMID 11861786)
- 2-(2-amino-3-methoxyphenyl)-4H-1-benzopyran-4-one inhibits the reaction [the compound results in increased phosphorylation of and results in increased activity of MAPK3 protein] (PMID 11861786)
- 2-(2-amino-3-methoxyphenyl)-4H-1-benzopyran-4-one inhibits the reaction [the compound results in increased phosphorylation of MAPK3 protein] (PMID 15302094)
- 4-((3-bromophenyl)amino)-6,7-dimethoxyquinazoline inhibits the reaction [the compound results in increased phosphorylation of MAPK3 protein] (PMID 19133285, 23765435)
- bisindolylmaleimide I inhibits the reaction [the compound results in increased phosphorylation of and results in increased activity of MAPK3 protein] (PMID 11861786)
- E 3330 inhibits the reaction [the compound results in increased phosphorylation of MAPK3 protein] (PMID 23370007)
- E 3330 promotes the reaction [the compound results in increased oxidation of MAPK3 protein] (PMID 23370007)
- E 3330 promotes the reaction [the compound results in increased oxidation of MAPK3 protein modified form] (PMID 23370007)
- [E 3330 promotes the reaction [the compound results in increased oxidation of MAPK3 protein modified form]] which results in decreased phosphorylation of MAPK3 protein modified form (PMID 23370007)
- [the compound results in decreased expression of PRKCA protein] inhibits the reaction [the compound results in increased phosphorylation of and results in increased activity of MAPK3 protein] (PMID 11861786)
- the compound results in increased phosphorylation of and results in increased activity of MAPK3 protein (PMID 11861786)
- RTKI cpd inhibits the reaction [the compound results in increased phosphorylation of MAPK3 protein] (PMID 23765435)
- SU 6656 inhibits the reaction [the compound results in increased phosphorylation of MAPK3 protein] (PMID 19133285)
- Tetradecanoylphorbol Acetate inhibits the reaction [the compound results in increased phosphorylation of and results in increased activity of MAPK3 protein] (PMID 11861786)
- U 0126 inhibits the reaction [the compound results in increased phosphorylation of and results in increased activity of MAPK3 protein] (PMID 11861786)
- [sodium arsenite co-treated with Cadmium Chloride co-treated with chromic oxide co-treated with chromous chloride co-treated with the compound] results in decreased expression of MAPK4 mRNA (PMID 12634122)
- [sodium arsenite co-treated with Cadmium Chloride co-treated with chromic oxide co-treated with chromous chloride co-treated with the compound] results in decreased expression of MAPK9 mRNA (PMID 12634122)
- [sodium arsenite co-treated with the compound] results in decreased expression of MAPRE2 protein (PMID 38072110)

Compound: lead acetate (MeSH C008261)
